IL5-mediated signaling pathway (Human)
Organism: Homo sapiens
Type: Gene Ontology causal activity model
Gene products: CSF2RB, IL5, IL5RA, JAK2, LYN, STAT5A

Steps, upstream to downstream:
1. cytokine activity, enabled by IL5 [PMID 33099778]
   occurs in: extracellular region [PMID 33099778]
   part of: interleukin-5-mediated signaling pathway [PMID 33099778]
   directly positively regulates (+) step 2 (IL5RA interleukin-5 receptor activity) [PMID 22528658]
2. interleukin-5 receptor activity, enabled by IL5RA [PMID 22528658]
   occurs in: plasma membrane [PMID 1495999]
   part of: interleukin-5-mediated signaling pathway [PMID 22528658]
   directly positively regulates (+) step 4 (CSF2RB coreceptor activity) [PMID 7957082]; step 3 (LYN protein tyrosine kinase activity) [PMID 11823534]
3. protein tyrosine kinase activity, enabled by LYN [PMID 11823534]
   input: IL5RA [PMID 11823534]
   occurs in: cytoplasmic side of plasma membrane [PMID 11823534]
   part of: interleukin-5-mediated signaling pathway (part of eosinophil differentiation) [PMID 11823534]
4. coreceptor activity, enabled by CSF2RB [PMID 7957082]
   occurs in: plasma membrane [PMID 1495999]
   part of: interleukin-5-mediated signaling pathway [PMID 1495999]
   directly positively regulates (+) step 5 (JAK2 protein tyrosine kinase activity) [PMID 8007942]
5. protein tyrosine kinase activity, enabled by JAK2 [PMID 8007942]
   occurs in: extrinsic component of cytoplasmic side of plasma membrane [PMID 8007942]
   part of: interleukin-5-mediated signaling pathway [PMID 7613138]
   directly positively regulates (+) step 6 (STAT5A DNA-binding transcription factor activity)
6. DNA-binding transcription factor activity, enabled by STAT5A [PMID 12393707]
   occurs in: nucleus [PMID 12393707]
   part of: interleukin-5-mediated signaling pathway (part of eosinophil differentiation) [PMID 12393707]